RHEA:58044: long-chain-acyl-CoA--trehalose acyltransferase

Enzyme classification: EC 2.3.1.279, long-chain-acyl-CoA--trehalose acyltransferase
Equation: a long-chain fatty acyl-CoA + alpha,alpha-trehalose = a 2-O-(long-chain fatty acyl)-alpha,alpha-trehalose + CoA
Left side:
- a long-chain fatty acyl-CoA [long-chain fatty acyl-CoA(4−)]: CHEBI:83139; formula C22H31N7O17P3SR, charge -4; SMILES *C(=O)SCCNC(=O)CCNC(=O)[C@H](O)C(C)(C)COP(=O)([O-])OP(=O)([O-])OC[C@H]1O[C@@H](n2cnc3c(N)ncnc32)[C@H](O)[C@@H]1OP(=O)([O-])[O-]
- alpha,alpha-trehalose [α,α-trehalose]: CHEBI:16551; formula C12H22O11, charge 0; SMILES OC[C@H]1O[C@H](O[C@H]2O[C@H](CO)[C@@H](O)[C@H](O)[C@H]2O)[C@H](O)[C@@H](O)[C@@H]1O
Right side:
- a 2-O-(long-chain fatty acyl)-alpha,alpha-trehalose [2-O-(long-chain fatty acyl)-α,α-trehalose]: CHEBI:142477; formula C13H21O12R, charge 0; SMILES *C(=O)O[C@H]1[C@@H](O[C@H]2O[C@H](CO)[C@@H](O)[C@H](O)[C@H]2O)O[C@H](CO)[C@@H](O)[C@@H]1O
- CoA [coenzyme A(4−)]: CHEBI:57287; formula C21H32N7O16P3S, charge -4; SMILES CC(C)(COP(=O)([O-])OP(=O)([O-])OC[C@H]1O[C@@H](n2cnc3c(N)ncnc32)[C@H](O)[C@@H]1OP(=O)([O-])[O-])[C@@H](O)C(=O)NCCC(=O)NCCS
Reaction SMILES (left to right): *C(=O)SCCNC(=O)CCNC(=O)[C@H](O)C(C)(C)COP(=O)([O-])OP(=O)([O-])OC[C@H]1O[C@@H](N2C=NC3=C2N=CN=C3N)[C@H](O)[C@@H]1OP(=O)([O-])[O-].OC[C@H]1O[C@H](O[C@H]2O[C@H](CO)[C@@H](O)[C@H](O)[C@H]2O)[C@H](O)[C@@H](O)[C@@H]1O>>*C(=O)O[C@H]1[C@@H](O[C@H]2O[C@H](CO)[C@@H](O)[C@H](O)[C@H]2O)O[C@H](CO)[C@@H](O)[C@@H]1O.CC(C)(COP(=O)([O-])OP(=O)([O-])OC[C@H]1O[C@@H](N2C=NC3=C2N=CN=C3N)[C@H](O)[C@@H]1OP(=O)([O-])[O-])[C@@H](O)C(=O)NCCC(=O)NCCS
Status: approved, chemically balanced.
Cross-references: MetaCyc RXN-17177; KEGG R12287

Enzymes curated in Swiss-Prot (2 proteins, 2 organisms):
- Mycobacterium tuberculosis (strain ATCC 25618 / H37Rv): papA3, Acyltransferase PapA3 (P9WIK5; physiological direction left-to-right; experimental; PMID:19276083)
- Mycobacterium tuberculosis (strain CDC 1551 / Oshkosh): papA3, Acyltransferase PapA3 (P9WIK4; physiological direction left-to-right; by similarity)

Literature: PMID:19276083
